Pathway figure: Ingenuity Pathway Analysis of epidermal genetic information retrieval-harvested melanoma specimens identifies overexpressed genes involved in melanocyte development and pigmentation
Paper: Noninvasive genomic detection of melanoma. W Wachsman, et al. Br J Dermatol. 2011 Apr;164(4):797-806. PMC3118279, F2
Possible Homo sapiens genes, matched automatically to the figure's text: KIT, GRB2, SRC, CRK, MITF, SOX10, PAX3, BCL2

Caption: Ingenuity Pathway Analysis of epidermal genetic information retrieval-harvested melanoma specimens identifies overexpressed genes involved in melanocyte development and pigmentation. Melanocyte development and pigmentation is primarily regulated by microphthalmia-associated transcription factor (MITF), which is controlled mainly through the melanocyte-stimulating hormone (MSH) signalling pathway that includes adenylate cyclase 2 (ADCY2), sex determining region Y-box 10 (SOX10) and paired box 3 (PAX3) as well as the v-kit Hardy–Zuckerman 4 feline sarcoma viral oncogene homolog (Kit) signalling pathway. Tyrosinase (TYR), tyrosinase-related protein 1 (TYRP1) and dopachrome tautomerase (DCT) are activated by MITF and are also involved in skin pigmentation.
